# C1b-C1y:O2b+*+*-*+C1y+C1z:C2b-C1y; C2b-C1y:*-C1y:C1b+C2c-C1x+C1c; C2b-C1y:*-C1z:C1b+C2c-C1y+C1z; C2b-C1z:*+*-C1y+C1y:C1b+C2c-C1x+C1y; C2c-C1c:*-*:C1a+C1a+C2b-C1a+C1a+C1y; C2c-C1y:*-*:C1a+C1b+C2b-C1a+C1x+C1z; C2c-C1z:*-O1a:C1a+C1b+C2b-C1a+C1x+C1y
KEGG reaction class RC02700 (atom-type changes at the reaction centre, the different atoms and the matched atoms)

Substrate-product pairs
  trans,trans-Farnesyl diphosphate / Cubebol

Reactions
  trans,trans-Farnesyl diphosphate + H2O <=> Cubebol + Diphosphate (R09891)
